Candidate Homo sapiens genes, from OCR of the figure and alias matching: ADM, YME1L1, NECTIN1, NR1I2, ATP6AP2, ERVK-8, ERVK-10, ERVK-9, ERVK-21, ERVK-18, ERVK-25, ERVK-24, ERVK-19

Caption: Pathogen melanization pathway. Recognition of pathogen antigens by immune cell receptors switches on the melanin synthesis pathway. In this pathway, the activated serine proteases convert an inactive phenol oxidase enzyme (prePO) into an active phenol oxidase (PO). The PO catalyzes the oxidation of phenols to quinones, which polymerize into melanin that is deposited on the pathogen’s surface. Eventually, a pathogen is encapsulated by the layer of melanin and killed by quinones, and reactive oxygen species are produced during the melanization process
Paper: Invertebrate Immunity, Natural Transplantation Immunity, Somatic and Germ Cell Parasitism, and Transposon Defense. Malgorzata Kloc, et al. Int J Mol Sci. 2024 Jan;25(2). PMC10815962, F2
Pathway figure: Pathogen melanization pathway
